Reaction: beta-Keto-L-tyrosyl-[pcp] <-> 2-Hydroxy-beta-keto-L-tyrosyl-[pcp] (SABIO-RK)